Relations between molecules in a Homo sapiens pathway from NCI Pathway Interaction Database (part 3 of 4).
These relations were computed from reaction records, so a cited paper may support only one of the underlying steps.

LYN changes the state of ARFGAP1 [PMID 1319997, 1708307, 2558572, 3144974, 8125934, 8316840 and 21 more]; CALM1, CALM2, CALM3 [PMID 1319997, 1708307, 2558572, 3144974, 8125934, 8316840 and 23 more]; CHN2 [PMID 1319997, 1708307, 2558572, 3144974, 8125934, 8316840 and 21 more]; HRAS [PMID 1319997, 1371879, 1377053, 1379346, 1569084, 1708307 and 150 more]; KRAS [PMID 1319997, 1371879, 1377053, 1569084, 1708307, 1721591 and 130 more]; NFATC2 [PMID 1319997, 1708307, 2558572, 3144974, 8125934, 8316840 and 21 more]; NRAS [PMID 1319997, 1371879, 1377053, 1379346, 1569084, 1708307 and 134 more]; PRKCA [PMID 1319997, 1334462, 1708307, 2196173, 2558572, 3144974 and 38 more]; PRKCB [PMID 1319997, 1334462, 1708307, 2196173, 2558572, 3144974 and 32 more]; PRKCD [PMID 1319997, 1334462, 1708307, 2196173, 2558572, 3144974 and 47 more]; PRKCE [PMID 1319997, 1334462, 1708307, 2196173, 2558572, 3144974 and 37 more]; PRKCG [PMID 1319997, 1708307, 2558572, 3144974, 8125934, 8316840 and 23 more]; PRKCH [PMID 1319997, 1708307, 2558572, 3144974, 8125934, 8316840 and 21 more]; PRKCQ [PMID 1319997, 1334462, 1708307, 2196173, 2558572, 3144974 and 39 more]; PRRT2 [PMID 1319997, 1708307, 2558572, 3144974, 8125934, 8316840 and 22 more]; RASGRP1 [PMID 1319997, 1334462, 1708307, 2196173, 2558572, 3144974 and 33 more]; RASGRP2 [PMID 1319997, 1334462, 1708307, 2196173, 2558572, 3144974 and 33 more]; RRAS [PMID 1319997, 1708307, 2558572, 3144974, 8125934, 8316840 and 29 more]; TRPC3 [PMID 1319997, 1334462, 1708307, 2196173, 2558572, 3144974 and 31 more].
MAP3K8 changes the state of MAP3K14 [PMID 10072079, 16691505, 18439422].
NRAS changes the state of ABI1 [PMID 1652056, 7982920, 8052307, 9029085, 9307042, 9593664 and 38 more]; ABI2, WASF1 [PMID 1652056, 7982920, 8052307, 9029085, 9307042, 9593664 and 25 more]; ADAP1 [PMID 1652056, 7982920, 8052307, 9029085, 9307042, 9593664 and 24 more]; AKT1 [PMID 1652056, 7637810, 7982920, 8052307, 8524413, 8617294 and 63 more]; AKT2, AKT3 [PMID 1652056, 7982920, 8052307, 9029085, 9307042, 9512493 and 24 more]; APC, ARHGEF4 [PMID 1652056, 7982920, 8052307, 9029085, 9307042, 9593664 and 24 more]; ARAP3 [PMID 1652056, 7982920, 8052307, 9029085, 9307042, 9593664 and 24 more]; ARF6 [PMID 1652056, 7982920, 8052307, 9029085, 9307042, 9593664 and 27 more]; BRK1, CYFIP2, NCKAP1 [PMID 1652056, 7982920, 8052307, 9029085, 9307042, 9593664 and 35 more]; BTK, ITK [PMID 1652056, 7982920, 8052307, 9029085, 9307042, 9326591 and 24 more]; CYTH1 [PMID 1652056, 7982920, 8052307, 9029085, 9072969, 9307042 and 25 more]; CYTH2 [PMID 1652056, 7982920, 8052307, 9029085, 9072969, 9307042 and 27 more]; CYTH3 [PMID 1652056, 7982920, 8052307, 9029085, 9072969, 9307042 and 28 more]; DOK1 [PMID 1652056, 7982920, 8052307, 9029085, 9307042, 9593664 and 25 more]; EPS8, SOS1 [PMID 1652056, 7982920, 8052307, 9029085, 9307042, 9593664 and 29 more]; GAB1 [PMID 1652056, 7982920, 8052307, 9029085, 9307042, 9593664 and 28 more]; GSN [PMID 1652056, 7982920, 8052307, 8744948, 9029085, 9307042 and 24 more]; HRAS [PMID 1549362, 1652056, 2116237, 2121370, 2833817, 7637787 and 55 more]; MTOR [PMID 1652056, 7982920, 8052307, 9029085, 9307042, 9593664 and 27 more]; PDPK1 [PMID 1652056, 7982920, 8052307, 9029085, 9307042, 9593664 and 25 more]; PIK3CA [PMID 1652056, 7982920, 8052307, 9029085, 9307042, 9593664 and 23 more]; RAC1 [PMID 1652056, 7627555, 7982920, 8052307, 9029085, 9307042 and 67 more]; SGK1 [PMID 1652056, 7982920, 8052307, 9029085, 9307042, 9593664 and 25 more]; VAV2 [PMID 1652056, 7982920, 8052307, 9029085, 9307042, 9438848 and 25 more]; WASF2 [PMID 1652056, 7982920, 8052307, 9029085, 9307042, 9593664 and 34 more].
Each of ORAI1, TRPC3 changes the state of CALM1 [PMID 1309948, 1883394, 2457808, 2844759, 5961668, 6122609 and 83 more]; CALM2, CALM3 [PMID 1883394, 8125934, 9846481, 10677043, 11287959, 11972023 and 13 more]; CAMK2A [PMID 1883394, 8125934, 9846481, 10677043, 10777564, 11287959 and 16 more]; CSNK1A1 [PMID 1883394, 8125934, 9630228, 9846481, 10677043, 11287959 and 11 more]; FKBP1A [PMID 1715244, 1883394, 8125934, 9846481, 10677043, 11287959 and 11 more]; MAPK1, MAPK3 [PMID 1330321, 1883394, 7898932, 7992057, 8125934, 8223433 and 84 more]; NFATC2 [PMID 1309948, 1883394, 2457808, 2844759, 5961668, 6218823 and 74 more]; NFATC3 [PMID 1309948, 1883394, 2457808, 2844759, 5961668, 6218823 and 71 more]; NOS3 [PMID 1883394, 8125934, 9846481, 10677043, 11287959, 11972023 and 11 more]; PPP3CB [PMID 1309948, 1883394, 2457808, 2844759, 5961668, 6218823 and 75 more]; PRKCA [PMID 1309948, 1883394, 2457808, 2844759, 5961668, 6218823 and 82 more]; PRKCB [PMID 1309948, 1883394, 2457808, 2844759, 5961668, 6218823 and 76 more]; PRKCD [PMID 1309948, 1883394, 2457808, 2844759, 5961668, 6218823 and 68 more]; PRKCG [PMID 1883394, 8125934, 9296496, 9846481, 10677043, 11287959 and 12 more]; PRRT2 [PMID 1883394, 8125934, 9846481, 10677043, 11287959, 11532940 and 11 more]; PTK2B [PMID 1883394, 8125934, 9846481, 10677043, 11287959, 11972023 and 12 more]; PTK2 [PMID 1883394, 8125934, 9846481, 10583594, 10677043, 11287959 and 11 more]; RASGRP2 [PMID 1309948, 1883394, 2457808, 2844759, 5961668, 6218823 and 73 more]; SPHK1 [PMID 1883394, 8125934, 9846481, 10463951, 10677043, 11287959 and 11 more].
PDGFB changes the state of ABI1 [PMID 1374684, 1381348, 1652056, 2466336, 2833705, 7543144 and 163 more]; ABI2, WASF1 [PMID 1374684, 1381348, 1652056, 2466336, 2833705, 7543144 and 151 more]; ADAP1 [PMID 1652056, 7982920, 8052307, 9029085, 9307042, 9593664 and 24 more]; AKT1 [PMID 1374684, 1381348, 1652056, 2466336, 2833705, 7543144 and 185 more]; AKT2 [PMID 1374684, 1381348, 1652056, 2466336, 2833705, 7543144 and 149 more]; AKT3 [PMID 1374684, 1381348, 1652056, 2466336, 2833705, 7543144 and 144 more]; APC, ARHGEF4 [PMID 1652056, 7982920, 8052307, 9029085, 9307042, 9593664 and 24 more]; ARAP3 [PMID 1652056, 7982920, 8052307, 9029085, 9307042, 9593664 and 24 more]; ARF6 [PMID 1652056, 7982920, 8052307, 9029085, 9307042, 9593664 and 27 more]; ARFGAP1 [PMID 1708307, 8125934, 8316840, 8903320, 9115251, 9388229 and 14 more]; BRK1, CYFIP2, NCKAP1, WASF2 [PMID 1374684, 1381348, 1652056, 2466336, 2833705, 7543144 and 159 more]; BTK [PMID 1374684, 1381348, 1652056, 2466336, 2833705, 7543144 and 159 more]; CALM1 [PMID 1708307, 8125934, 8316840, 8903320, 9115251, 9398617 and 19 more]; CALM2, CALM3 [PMID 1708307, 8125934, 8316840, 8903320, 9115251, 9398617 and 16 more]; CHN2 [PMID 1708307, 8125934, 8316840, 8903320, 9115251, 9398617 and 14 more]; CYTH1 [PMID 1652056, 7982920, 8052307, 9029085, 9072969, 9307042 and 25 more]; CYTH2 [PMID 1652056, 7982920, 8052307, 9029085, 9072969, 9307042 and 27 more]; CYTH3 [PMID 1652056, 7982920, 8052307, 9029085, 9072969, 9307042 and 28 more]; DOK1 [PMID 1652056, 7982920, 8052307, 9029085, 9307042, 9593664 and 26 more]; EPS8 [PMID 1652056, 7982920, 8052307, 9029085, 9307042, 9593664 and 29 more]; GAB1 [PMID 1374684, 1381348, 1652056, 2466336, 2833705, 7543144 and 147 more]; GSN [PMID 1652056, 7982920, 8052307, 8744948, 9029085, 9307042 and 24 more]; HRAS [PMID 1371879, 1377053, 1379346, 1549362, 1569084, 1652056 and 212 more]; ITK [PMID 1374684, 1381348, 1652056, 2466336, 2833705, 7543144 and 147 more]; KRAS [PMID 1371879, 1377053, 1569084, 1708307, 1721591, 1898771 and 128 more]; MTOR [PMID 1652056, 7982920, 8052307, 9029085, 9307042, 9593664 and 27 more]; NFATC2 [PMID 1708307, 8125934, 8316840, 8903320, 9115251, 9398617 and 14 more]; NRAS [PMID 1371879, 1377053, 1379346, 1569084, 1708307, 1721591 and 136 more]; PDPK1 [PMID 1374684, 1381348, 1652056, 2466336, 2833705, 7543144 and 146 more]; PIK3CA [PMID 1652056, 7637810, 7982920, 8052307, 8086421, 8090789 and 32 more].
PDGFB changes the state of PRKCA [PMID 1708307, 8125934, 8316840, 8319594, 8486706, 8903320 and 22 more]; PRKCB, PRKCG [PMID 1708307, 8125934, 8316840, 8319594, 8903320, 9115251 and 16 more]; PRKCD [PMID 1708307, 7935392, 8125934, 8316840, 8319594, 8903320 and 20 more]; PRKCE [PMID 1708307, 7737351, 8125934, 8316840, 8319594, 8486706 and 20 more]; PRKCH [PMID 1708307, 8125934, 8316840, 8319594, 8903320, 9115251 and 14 more]; PRKCQ [PMID 1708307, 3919143, 8125934, 8316840, 8319594, 8903320 and 20 more]; PRRT2 [PMID 1708307, 8125934, 8316840, 8903320, 9115251, 9398617 and 15 more]; RAC1 [PMID 1374684, 1381348, 1652056, 2466336, 2833705, 7543144 and 254 more]; RASGRP1 [PMID 1708307, 8125934, 8316840, 8903320, 9115251, 9398617 and 15 more]; RASGRP2 [PMID 1708307, 8125934, 8316840, 8903320, 9115251, 9398617 and 15 more]; RRAS [PMID 1708307, 8125934, 8316840, 8903320, 9115251, 9228027 and 22 more]; SGK1 [PMID 1652056, 7982920, 8052307, 9029085, 9307042, 9593664 and 25 more]; SOS1 [PMID 1374684, 1381348, 1652056, 2466336, 2833705, 7543144 and 167 more]; TRPC3 [PMID 1708307, 8125934, 8316840, 8903320, 9115251, 9398617 and 14 more]; VAV2 [PMID 1374684, 1381348, 1652056, 2466336, 2833705, 7543144 and 155 more].
PDGFRB changes the state of ABI1 [PMID 1374684, 1381348, 1652056, 2466336, 2833705, 7543144 and 163 more]; ABI2, WASF1 [PMID 1374684, 1381348, 1652056, 2466336, 2833705, 7543144 and 151 more]; ADAP1 [PMID 1652056, 7982920, 8052307, 9029085, 9307042, 9593664 and 24 more]; AKT1 [PMID 1374684, 1381348, 1652056, 2466336, 2833705, 7543144 and 188 more]; AKT2 [PMID 1374684, 1381348, 1652056, 2466336, 2833705, 7543144 and 152 more]; AKT3 [PMID 1374684, 1381348, 1652056, 2466336, 2833705, 7543144 and 147 more]; APC, ARHGEF4 [PMID 1652056, 7982920, 8052307, 9029085, 9307042, 9593664 and 24 more]; ARAP3 [PMID 1652056, 7982920, 8052307, 9029085, 9307042, 9593664 and 24 more]; ARF6 [PMID 1652056, 7982920, 8052307, 9029085, 9307042, 9593664 and 27 more]; ARFGAP1 [PMID 1708307, 8125934, 8316840, 8903320, 9115251, 9388229 and 14 more]; BRK1, CYFIP2, NCKAP1, WASF2 [PMID 1374684, 1381348, 1652056, 2466336, 2833705, 7543144 and 159 more]; BTK [PMID 1374684, 1381348, 1652056, 2466336, 2833705, 7543144 and 159 more]; CALM1, CALM2, CALM3 [PMID 1708307, 8125934, 8316840, 8903320, 9115251, 9398617 and 16 more]; CHN2 [PMID 1708307, 8125934, 8316840, 8903320, 9115251, 9398617 and 14 more]; CYTH1 [PMID 1652056, 7982920, 8052307, 9029085, 9072969, 9307042 and 25 more]; CYTH2 [PMID 1652056, 7982920, 8052307, 9029085, 9072969, 9307042 and 27 more]; CYTH3 [PMID 1652056, 7982920, 8052307, 9029085, 9072969, 9307042 and 28 more]; DOK1 [PMID 1652056, 7982920, 8052307, 9029085, 9307042, 9593664 and 26 more]; EPS8 [PMID 1652056, 7982920, 8052307, 9029085, 9307042, 9593664 and 29 more]; GAB1 [PMID 1374684, 1381348, 1652056, 2466336, 2833705, 7543144 and 147 more]; GSN [PMID 1652056, 7982920, 8052307, 8744948, 9029085, 9307042 and 24 more]; HRAS [PMID 1371879, 1377053, 1379346, 1549362, 1569084, 1652056 and 214 more]; ITK [PMID 1374684, 1381348, 1652056, 2466336, 2833705, 7543144 and 147 more]; KRAS [PMID 1371879, 1377053, 1569084, 1708307, 1721591, 1898771 and 128 more]; MTOR [PMID 1652056, 7982920, 8052307, 9029085, 9307042, 9593664 and 27 more]; NFATC2 [PMID 1708307, 8125934, 8316840, 8903320, 9115251, 9398617 and 14 more]; NRAS [PMID 1371879, 1377053, 1379346, 1569084, 1708307, 1721591 and 136 more]; PDPK1 [PMID 1374684, 1381348, 1652056, 2466336, 2833705, 7543144 and 146 more]; PIK3CA [PMID 1652056, 7637810, 7982920, 8052307, 8086421, 8090789 and 32 more]; PRKCA [PMID 1708307, 8125934, 8316840, 8319594, 8486706, 8903320 and 22 more].
PDGFRB changes the state of PRKCB, PRKCG [PMID 1708307, 8125934, 8316840, 8319594, 8903320, 9115251 and 16 more]; PRKCD [PMID 1708307, 7935392, 8125934, 8316840, 8319594, 8903320 and 20 more]; PRKCE [PMID 1708307, 7737351, 8125934, 8316840, 8319594, 8486706 and 20 more]; PRKCH [PMID 1708307, 8125934, 8316840, 8319594, 8903320, 9115251 and 14 more]; PRKCQ [PMID 1708307, 3919143, 8125934, 8316840, 8319594, 8903320 and 20 more]; PRRT2 [PMID 1708307, 8125934, 8316840, 8903320, 9115251, 9398617 and 15 more]; RAC1 [PMID 1374684, 1381348, 1652056, 2466336, 2833705, 7543144 and 254 more]; RASGRP1 [PMID 1708307, 8125934, 8316840, 8903320, 9115251, 9398617 and 15 more]; RASGRP2 [PMID 1708307, 8125934, 8316840, 8903320, 9115251, 9398617 and 15 more]; RRAS [PMID 1708307, 8125934, 8316840, 8903320, 9115251, 9228027 and 22 more]; SGK1 [PMID 1652056, 7982920, 8052307, 9029085, 9307042, 9593664 and 25 more]; SOS1 [PMID 1374684, 1381348, 1652056, 2466336, 2833705, 7543144 and 167 more]; TRPC3 [PMID 1708307, 8125934, 8316840, 8903320, 9115251, 9398617 and 14 more]; VAV2 [PMID 1374684, 1381348, 1652056, 2466336, 2833705, 7543144 and 155 more].
PDPK1 changes the state of AKT1 [PMID 7637810, 8524413, 8617294, 8978681, 9065430, 9094314 and 1405 more]; CHUK, IKBKB [PMID 8614802, 8638164, 9744859, 10094049, 10433815, 10606001 and 32 more]; IKBKG [PMID 8614802, 8638164, 9744859, 10094049, 10433815, 10606001 and 35 more].
PIK3CA changes the state of ABI1 [PMID 1374684, 1381348, 1652056, 2466336, 2833705, 7543144 and 164 more]; ABI2, WASF1 [PMID 1374684, 1381348, 1652056, 2466336, 2833705, 7543144 and 152 more]; ADAP1 [PMID 1652056, 7982920, 8052307, 8744948, 9029085, 9307042 and 26 more]; AKT1 [PMID 1374684, 1381348, 1652056, 2466336, 2833705, 7543144 and 701 more]; AKT2 [PMID 1374684, 1381348, 1652056, 2466336, 2833705, 7543144 and 152 more]; AKT3 [PMID 1374684, 1381348, 1652056, 2466336, 2833705, 7543144 and 145 more]; APC, ARHGEF4 [PMID 1652056, 7982920, 8052307, 8744948, 9029085, 9307042 and 26 more]; ARAP3 [PMID 1652056, 7982920, 8052307, 8744948, 9029085, 9307042 and 26 more]; ARF6 [PMID 1652056, 7982920, 8052307, 8744948, 9029085, 9307042 and 40 more]; BRK1, CYFIP2, NCKAP1, WASF2 [PMID 1374684, 1381348, 1652056, 2466336, 2833705, 7543144 and 160 more]; BTK [PMID 1374684, 1381348, 1652056, 2466336, 2833705, 7543144 and 164 more]; CYTH1 [PMID 1652056, 7982920, 8052307, 8744948, 9029085, 9072969 and 27 more]; CYTH2 [PMID 1652056, 7982920, 8052307, 8744948, 9029085, 9072969 and 29 more]; CYTH3 [PMID 1652056, 7982920, 8052307, 8744948, 9029085, 9072969 and 30 more]; DOK1 [PMID 1652056, 7982920, 8052307, 8744948, 9029085, 9307042 and 27 more]; EPS8 [PMID 1652056, 7982920, 8052307, 8744948, 9029085, 9307042 and 31 more]; GAB1 [PMID 1374684, 1381348, 1652056, 2466336, 2833705, 7543144 and 148 more]; GSN [PMID 1652056, 7982920, 8052307, 8744948, 9029085, 9307042 and 25 more]; HRAS [PMID 1549362, 1652056, 2116237, 2121370, 2833817, 7637787 and 57 more]; ITK [PMID 1374684, 1381348, 1652056, 2466336, 2833705, 7543144 and 148 more]; MTOR [PMID 1652056, 7982920, 8052307, 8744948, 9029085, 9307042 and 29 more]; PDPK1 [PMID 1374684, 1381348, 1652056, 2466336, 2833705, 7543144 and 148 more]; PRKCQ [PMID 1334462, 2196173, 11358993, 11956228, 12473184, 14764585 and 3 more]; RAC1 [PMID 1374684, 1381348, 1652056, 2466336, 2833705, 7543144 and 277 more]; SGK1 [PMID 1652056, 7982920, 8052307, 8744948, 9029085, 9307042 and 27 more]; SOS1 [PMID 1374684, 1381348, 1652056, 2466336, 2833705, 7543144 and 168 more]; VAV2 [PMID 1374684, 1381348, 1652056, 2466336, 2833705, 7543144 and 157 more].
Each of PLCB1, PLCB2, PLCB3 changes the state of ARFGAP1 [PMID 1319997, 1708307, 2558572, 3144974, 8125934, 8316840 and 21 more]; CALM1, CALM2, CALM3 [PMID 1319997, 1708307, 2558572, 3144974, 8125934, 8316840 and 23 more]; CHN2 [PMID 1319997, 1708307, 2558572, 3144974, 8125934, 8316840 and 21 more]; HRAS [PMID 1319997, 1379346, 1708307, 2558572, 3144974, 7637786 and 51 more]; KRAS [PMID 1319997, 1708307, 2558572, 3144974, 8125934, 8316840 and 23 more]; NFATC2 [PMID 1319997, 1708307, 2558572, 3144974, 8125934, 8316840 and 21 more]; NRAS [PMID 1319997, 1379346, 1708307, 2558572, 3144974, 8125934 and 31 more]; PRKCA [PMID 1319997, 1333955, 1374290, 1376928, 1599430, 1644792 and 68 more]; PRKCB [PMID 1319997, 1333955, 1374290, 1376928, 1599430, 1644792 and 60 more]; PRKCD [PMID 1319997, 1333955, 1374290, 1376928, 1599430, 1644792 and 69 more]; PRKCE [PMID 1319997, 1333955, 1374290, 1376928, 1599430, 1644792 and 60 more]; PRKCG [PMID 1319997, 1333955, 1374290, 1376928, 1599430, 1644792 and 51 more]; PRKCH [PMID 1319997, 1333955, 1374290, 1376928, 1599430, 1644792 and 48 more]; PRKCQ [PMID 1319997, 1333955, 1374290, 1376928, 1599430, 1644792 and 62 more]; PRRT2 [PMID 1319997, 1708307, 2558572, 3144974, 8125934, 8316840 and 22 more]; RASGRP1 [PMID 1319997, 1333955, 1374290, 1376928, 1599430, 1644792 and 63 more]; RASGRP2 [PMID 1319997, 1333955, 1374290, 1376928, 1599430, 1644792 and 57 more]; RRAS [PMID 1319997, 1708307, 2558572, 3144974, 8125934, 8316840 and 29 more]; TRPC3 [PMID 1319997, 1333955, 1374290, 1376928, 1599430, 1644792 and 58 more].
PLCG1 changes the state of ARFGAP1 [PMID 1319997, 1708307, 2558572, 3144974, 8125934, 8316840 and 23 more]; CALM1, CALM2, CALM3 [PMID 1319997, 1708307, 2558572, 3144974, 8125934, 8316840 and 25 more]; CHN2 [PMID 1319997, 1708307, 2558572, 3144974, 8125934, 8316840 and 23 more]; HRAS [PMID 1319997, 1379346, 1708307, 2558572, 3144974, 7637786 and 53 more]; KRAS [PMID 1319997, 1708307, 2558572, 3144974, 8125934, 8316840 and 25 more]; NFATC2 [PMID 1319997, 1708307, 2558572, 3144974, 8125934, 8316840 and 23 more]; NRAS [PMID 1319997, 1379346, 1708307, 2558572, 3144974, 8125934 and 33 more]; PRKCA [PMID 1319997, 1333955, 1644792, 1708307, 2550068, 2558572 and 62 more]; PRKCB [PMID 1319997, 1333955, 1644792, 1708307, 2550068, 2558572 and 54 more]; PRKCD [PMID 1319997, 1333955, 1644792, 1708307, 2550068, 2558572 and 63 more]; PRKCE [PMID 1319997, 1333955, 1644792, 1708307, 2550068, 2558572 and 54 more]; PRKCG [PMID 1319997, 1333955, 1644792, 1708307, 2550068, 2558572 and 45 more]; PRKCH [PMID 1319997, 1333955, 1644792, 1708307, 2550068, 2558572 and 42 more]; PRKCQ [PMID 1319997, 1333955, 1644792, 1708307, 2550068, 2558572 and 56 more]; PRRT2 [PMID 1319997, 1708307, 2558572, 3144974, 8125934, 8316840 and 24 more]; RASGRP1 [PMID 1319997, 1333955, 1644792, 1708307, 2550068, 2558572 and 57 more]; RASGRP2 [PMID 1319997, 1333955, 1644792, 1708307, 2550068, 2558572 and 51 more]; RRAS [PMID 1319997, 1708307, 2558572, 3144974, 8125934, 8316840 and 31 more]; TRPC3 [PMID 1319997, 1333955, 1644792, 1708307, 2550068, 2558572 and 52 more].
PLCG2 changes the state of ARFGAP1 [PMID 1319997, 1708307, 2558572, 3144974, 8125934, 8316840 and 21 more]; CALM1, CALM2, CALM3 [PMID 1319997, 1708307, 2558572, 3144974, 8125934, 8316840 and 23 more]; CHN2 [PMID 1319997, 1708307, 2558572, 3144974, 8125934, 8316840 and 21 more]; HRAS [PMID 1319997, 1379346, 1708307, 2558572, 3144974, 7637786 and 51 more]; KRAS [PMID 1319997, 1708307, 2558572, 3144974, 8125934, 8316840 and 23 more]; NFATC2 [PMID 1319997, 1708307, 2558572, 3144974, 8125934, 8316840 and 21 more]; NRAS [PMID 1319997, 1379346, 1708307, 2558572, 3144974, 8125934 and 31 more]; PRKCA [PMID 1319997, 1333955, 1334462, 1374290, 1376928, 1599430 and 71 more]; PRKCB [PMID 1319997, 1333955, 1334462, 1374290, 1376928, 1599430 and 63 more]; PRKCD [PMID 1319997, 1333955, 1334462, 1374290, 1376928, 1599430 and 72 more]; PRKCE [PMID 1319997, 1333955, 1334462, 1374290, 1376928, 1599430 and 63 more]; PRKCG [PMID 1319997, 1333955, 1374290, 1376928, 1599430, 1644792 and 51 more]; PRKCH [PMID 1319997, 1333955, 1374290, 1376928, 1599430, 1644792 and 48 more]; PRKCQ [PMID 1319997, 1333955, 1334462, 1374290, 1376928, 1599430 and 65 more]; PRRT2 [PMID 1319997, 1708307, 2558572, 3144974, 8125934, 8316840 and 22 more]; RASGRP1 [PMID 1319997, 1333955, 1334462, 1374290, 1376928, 1599430 and 66 more]; RASGRP2 [PMID 1319997, 1333955, 1334462, 1374290, 1376928, 1599430 and 60 more]; RRAS [PMID 1319997, 1708307, 2558572, 3144974, 8125934, 8316840 and 29 more]; TRPC3 [PMID 1319997, 1333955, 1334462, 1374290, 1376928, 1599430 and 61 more].
PRKCA changes the state of CHUK, IKBKG [PMID 8614802, 10433815, 11120819, 11175263, 11244088, 11487608 and 6 more]; IKBKB [PMID 8614802, 9346484, 10022904, 10195894, 10433815, 10823818 and 58 more].
PRKCB changes the state of CHUK, IKBKB [PMID 8614802, 10433815, 11120819, 11175263, 11244088, 11487608 and 7 more]; IKBKG [PMID 8614802, 10433815, 11120819, 11175263, 11244088, 11487608 and 6 more].
PRKCE changes the state of CHUK, IKBKG [PMID 8614802, 10433815, 11120819, 11175263, 11244088, 11487608 and 6 more]; IKBKB [PMID 8614802, 9346484, 10022904, 10195894, 10433815, 10823818 and 37 more].
PRKCQ changes the state of CALM1, CALM2, CALM3 [PMID 1883394, 8125934, 9846481, 10677043, 11287959, 11972023 and 13 more]; CAMK2A [PMID 1883394, 8125934, 9846481, 10677043, 10777564, 11287959 and 16 more]; CHUK, IKBKB, IKBKG [PMID 8614802, 8638164, 9744859, 10094049, 10433815, 10606001 and 30 more]; CSNK1A1, NFATC3 [PMID 1883394, 8125934, 9630228, 9846481, 10677043, 11287959 and 11 more]; FKBP1A [PMID 1715244, 1883394, 8125934, 9846481, 10677043, 11287959 and 11 more]; MAPK1, MAPK3 [PMID 1330321, 1381507, 1883394, 7898932, 7992057, 8125934 and 88 more]; NFATC2 [PMID 1883394, 8125934, 9846481, 10677043, 10788511, 11030334 and 14 more]; NOS3 [PMID 1883394, 8125934, 9846481, 10677043, 11287959, 11972023 and 11 more]; PPP3CB [PMID 1883394, 8125934, 9846481, 10677043, 11287959, 11972023 and 11 more]; PRKCA [PMID 1883394, 8125934, 8486706, 8903320, 9296496, 9398617 and 21 more]; PRKCB [PMID 1883394, 8125934, 8903320, 9296496, 9846481, 10327068 and 16 more]; PRKCD [PMID 1883394, 8125934, 9846481, 10677043, 11171046, 11287959 and 12 more]; PRKCG [PMID 1883394, 8125934, 9296496, 9846481, 10677043, 11287959 and 12 more]; PRRT2 [PMID 1883394, 8125934, 9846481, 10677043, 11287959, 11532940 and 11 more]; PTK2B [PMID 1883394, 8125934, 9846481, 10677043, 11287959, 11972023 and 13 more]; PTK2 [PMID 1883394, 8125934, 9846481, 10583594, 10677043, 11287959 and 11 more]; RASGRP2 [PMID 1883394, 8125934, 9846481, 10677043, 10918068, 11287959 and 12 more]; SPHK1 [PMID 1883394, 8125934, 9846481, 10463951, 10677043, 11287959 and 11 more].
PTPN6 changes the state of FYN [PMID 1874735, 8790380, 9099676, 11481033, 18818202, 18955485 and 1 more]; LCK [PMID 8790380, 12947224, 15358536, 16649996, 18173375, 18759926].
RASGRP1 changes the state of HRAS [PMID 1371879, 1377053, 1379346, 1569084, 1604323, 1721591 and 141 more]; KRAS [PMID 1371879, 1377053, 1569084, 1604323, 1721591, 1898771 and 117 more]; NRAS [PMID 1371879, 1377053, 1379346, 1569084, 1604323, 1721591 and 122 more].
RASGRP2 changes the state of RAP1A [PMID 10753869, 12006644, 12585966, 14702343, 15334074, 15469846 and 2 more].
SHC1 changes the state of ABI1 [PMID 1374684, 1381348, 1652056, 2466336, 2833705, 7543144 and 163 more]; ABI2, WASF1 [PMID 1374684, 1381348, 1652056, 2466336, 2833705, 7543144 and 151 more]; ADAP1 [PMID 1652056, 7982920, 8052307, 9029085, 9307042, 9593664 and 24 more]; AKT1 [PMID 1374684, 1381348, 1652056, 2466336, 2833705, 7543144 and 184 more]; AKT2 [PMID 1374684, 1381348, 1652056, 2466336, 2833705, 7543144 and 149 more]; AKT3 [PMID 1374684, 1381348, 1652056, 2466336, 2833705, 7543144 and 144 more]; APC, ARHGEF4 [PMID 1652056, 7982920, 8052307, 9029085, 9307042, 9593664 and 24 more]; ARAP3 [PMID 1652056, 7982920, 8052307, 9029085, 9307042, 9593664 and 24 more]; ARF6 [PMID 1652056, 7982920, 8052307, 9029085, 9307042, 9593664 and 27 more]; BRK1, CYFIP2, NCKAP1, WASF2 [PMID 1374684, 1381348, 1652056, 2466336, 2833705, 7543144 and 159 more]; BTK [PMID 1374684, 1381348, 1652056, 2466336, 2833705, 7518558 and 157 more]; CYTH1 [PMID 1652056, 7982920, 8052307, 9029085, 9072969, 9307042 and 25 more]; CYTH2 [PMID 1652056, 7982920, 8052307, 9029085, 9072969, 9307042 and 27 more]; CYTH3 [PMID 1652056, 7982920, 8052307, 9029085, 9072969, 9307042 and 28 more]; DOK1 [PMID 1652056, 7982920, 8052307, 9029085, 9307042, 9593664 and 26 more]; EPS8 [PMID 1652056, 7982920, 8052307, 9029085, 9307042, 9593664 and 29 more]; GAB1 [PMID 1374684, 1381348, 1652056, 2466336, 2833705, 7543144 and 147 more]; GSN [PMID 1652056, 7982920, 8052307, 8744948, 9029085, 9307042 and 24 more]; HRAS [PMID 1371879, 1377053, 1379346, 1460037, 1532814, 1549362 and 245 more]; ITK [PMID 1652056, 7518558, 7982920, 8052307, 8629002, 8630736 and 29 more]; KRAS [PMID 1371879, 1377053, 1460037, 1532814, 1569084, 1604323 and 135 more]; MTOR [PMID 1614535, 1652056, 7982920, 8052307, 9029085, 9307042 and 30 more]; NRAS [PMID 1371879, 1377053, 1460037, 1532814, 1569084, 1604323 and 131 more]; PDPK1 [PMID 1374684, 1381348, 1652056, 2466336, 2833705, 7543144 and 146 more]; PIK3CA [PMID 1375946, 1381348, 1652056, 1718989, 7499247, 7508938 and 67 more]; RAC1 [PMID 1374684, 1381348, 1652056, 2466336, 2833705, 7543144 and 210 more]; SGK1 [PMID 1652056, 7982920, 8052307, 9029085, 9307042, 9593664 and 25 more]; SOS1 [PMID 1374684, 1381348, 1652056, 2466336, 2833705, 7543144 and 155 more]; VAV2 [PMID 1374684, 1381348, 1652056, 2466336, 2833705, 7543144 and 145 more].
SOS1 changes the state of ABI1, BRK1, CYFIP2, NCKAP1, WASF2 [PMID 1374684, 1381348, 1652056, 2466336, 2833705, 7543144 and 159 more]; ABI2, WASF1 [PMID 1374684, 1381348, 1652056, 2466336, 2833705, 7543144 and 151 more]; ADAP1 [PMID 1652056, 7982920, 8052307, 9029085, 9307042, 9593664 and 24 more]; AKT1 [PMID 1374684, 1381348, 1652056, 2466336, 2833705, 7543144 and 193 more]; AKT2 [PMID 1374684, 1381348, 1652056, 2466336, 2833705, 7543144 and 149 more]; AKT3 [PMID 1374684, 1381348, 1652056, 2466336, 2833705, 7543144 and 144 more]; APC, ARHGEF4 [PMID 1652056, 7982920, 8052307, 9029085, 9307042, 9593664 and 24 more]; ARAP3 [PMID 1652056, 7982920, 8052307, 9029085, 9307042, 9593664 and 24 more]; ARF6 [PMID 1652056, 7982920, 8052307, 9029085, 9307042, 9593664 and 27 more]; BTK [PMID 1374684, 1381348, 1652056, 2466336, 2833705, 7518558 and 152 more]; CYTH1 [PMID 1652056, 7982920, 8052307, 9029085, 9072969, 9307042 and 25 more]; CYTH2 [PMID 1652056, 7982920, 8052307, 9029085, 9072969, 9307042 and 27 more]; CYTH3 [PMID 1652056, 7982920, 8052307, 9029085, 9072969, 9307042 and 28 more]; DOK1 [PMID 1652056, 7982920, 8052307, 9029085, 9307042, 9593664 and 26 more]; GAB1 [PMID 1374684, 1381348, 1652056, 2466336, 2833705, 7543144 and 147 more]; GSN [PMID 1652056, 7982920, 8052307, 8744948, 9029085, 9307042 and 24 more]; HRAS [PMID 1371879, 1377053, 1379346, 1460037, 1532814, 1549362 and 261 more]; ITK [PMID 1652056, 7518558, 7982920, 8052307, 8629002, 8630736 and 29 more]; KRAS [PMID 1371879, 1377053, 1460037, 1532814, 1569084, 1604323 and 153 more]; MTOR [PMID 1614535, 1652056, 7982920, 8052307, 9029085, 9307042 and 30 more]; NRAS [PMID 1371879, 1377053, 1460037, 1532814, 1569084, 1604323 and 150 more]; PDPK1 [PMID 1374684, 1381348, 1652056, 2466336, 2833705, 7543144 and 146 more]; PIK3CA [PMID 1375946, 1381348, 1652056, 1718989, 7499247, 7513258 and 55 more]; RAC1 [PMID 1374684, 1381348, 1652056, 2466336, 2833705, 7479768 and 369 more]; SGK1 [PMID 1652056, 7982920, 8052307, 9029085, 9307042, 9593664 and 25 more]; VAV2 [PMID 1374684, 1381348, 1652056, 2466336, 2833705, 7543144 and 145 more].
SRC changes the state of ABI1 [PMID 1374684, 1381348, 1652056, 2466336, 2833705, 7543144 and 163 more]; ABI2 [PMID 1374684, 1381348, 1652056, 2466336, 2833705, 7543144 and 151 more]; ADAP1 [PMID 1652056, 7982920, 8052307, 9029085, 9307042, 9593664 and 24 more]; AKT1 [PMID 1374684, 1381348, 1652056, 2466336, 2833705, 7543144 and 192 more]; AKT2 [PMID 1374684, 1381348, 1652056, 2466336, 2833705, 7543144 and 152 more]; AKT3 [PMID 1374684, 1381348, 1652056, 2466336, 2833705, 7543144 and 147 more]; APC [PMID 1652056, 7982920, 8052307, 9029085, 9307042, 9593664 and 24 more]; ARAP3 [PMID 1652056, 7982920, 8052307, 9029085, 9307042, 9593664 and 24 more]; ARF6 [PMID 1652056, 7982920, 8052307, 9029085, 9307042, 9417041 and 39 more]; ARFGAP1 [PMID 1708307, 8125934, 8316840, 8903320, 9115251, 9388229 and 14 more]; ARHGEF4 [PMID 1652056, 7982920, 8052307, 9029085, 9307042, 9593664 and 25 more]; BRK1, CYFIP2, NCKAP1, WASF2 [PMID 1374684, 1381348, 1652056, 2466336, 2833705, 7543144 and 159 more]; BTK [PMID 1374684, 1381348, 1652056, 2466336, 2833705, 7543144 and 159 more]; CALM1, CALM2, CALM3 [PMID 1708307, 8125934, 8316840, 8639568, 8903320, 9115251 and 21 more]; CHN2 [PMID 1708307, 8125934, 8316840, 8903320, 9115251, 9398617 and 15 more]; CYTH1 [PMID 1652056, 7982920, 8052307, 9029085, 9072969, 9307042 and 25 more]; CYTH2 [PMID 1652056, 7982920, 8052307, 9029085, 9072969, 9307042 and 27 more]; CYTH3 [PMID 1652056, 7982920, 8052307, 9029085, 9072969, 9307042 and 28 more]; DOK1 [PMID 1652056, 7982920, 8052307, 9029085, 9307042, 9593664 and 47 more]; EPS8 [PMID 1652056, 7982920, 8052307, 9029085, 9307042, 9593664 and 52 more]; GAB1 [PMID 1374684, 1381348, 1652056, 2466336, 2833705, 7543144 and 202 more]; GSN [PMID 1652056, 7982920, 8052307, 8744948, 9029085, 9307042 and 27 more]; HRAS [PMID 1379346, 1549362, 1604323, 1652056, 1708307, 2116237 and 169 more]; ITK [PMID 1374684, 1381348, 1652056, 2466336, 2833705, 7543144 and 147 more]; KRAS [PMID 1604323, 1708307, 7542586, 7898932, 8125934, 8223433 and 82 more]; MTOR [PMID 1652056, 7982920, 8052307, 9029085, 9307042, 9593664 and 27 more]; NFATC2 [PMID 1708307, 8125934, 8316840, 8903320, 9115251, 9398617 and 14 more]; NRAS [PMID 1379346, 1604323, 1708307, 7542586, 7898932, 8125934 and 87 more]; PDPK1 [PMID 1374684, 1381348, 1652056, 2466336, 2833705, 7543144 and 154 more]; PIK3CA [PMID 1652056, 7982920, 8052307, 9029085, 9307042, 9593664 and 35 more].


Pathway: TCR signaling in naïve CD8+ T cells